MNXR191119: Histidase r

Reaction: L-histidine (MNXM1107769) = urocanate (MNXM1108291) + NH4(+) (MNXM729302)
Mass and charge balanced.
Compounds:
- L-histidine (MNXM1107769; chebi:57595), C6H9N3O2, charge 0, SMILES [NH3+][C@@H](CC1=CNC=N1)C(=O)[O-]
- urocanate (MNXM1108291; chebi:27247), C6H5N2O2, charge -1, SMILES O=C([O-])C=CC1=CNC=N1
- NH4(+) (MNXM729302; chebi:28938), H4N, charge 1, SMILES [H][N+]([H])([H])[H]
EC numbers: 4.3.1.3 (histidine ammonia-lyase)

The same reaction in each source database:
- BiGG HISDr (Histidase r): Ammonium + Urocanate C6H5N2O2 = L-Histidine
